FAM110A: innate immunity interactions
Curated in InnateDB. Organism: Homo sapiens.

- TRIM23 interacts with FAM110A (physical association). two hybrid, PMID 25416956